MNXR135176: 3-Oxo-5beta-steroid:(acceptor) delta4-oxidoreductase

Reaction: AH2 (MNXM1102421) + 3-Oxo-Delta4-steroid (MNXM735200) = A (MNXM35) + 3-Oxo-5beta-steroid (MNXM725953)
Not balanced or not checked.
Compounds:
- AH2 (MNXM1102421; seedM:cpd11610)
- 3-Oxo-Delta4-steroid (MNXM735200; keggC:C00619), C19H28O, charge 0, SMILES CC12CCCC1C1CCC3=CC(=O)CCC3(C)C1CC2
- A (MNXM35; chebi:13193), H4*, charge 0, SMILES [H][*]([H])([H])[H]
- 3-Oxo-5beta-steroid (MNXM725953; keggC:C02797), C19H30O, charge 0, SMILES CC12CCCC1C1CC[C@@H]3CC(=O)CCC3(C)C1CC2
EC numbers: 1.3.99.6 (3-oxo-5beta-steroid 4-dehydrogenase)

The same reaction in each source database:
- ModelSEED rxn06203 (3-Oxo-5beta-steroid:(acceptor) delta4-oxidoreductase; R02642): 3-Oxo-5beta-steroid + A = 3-Oxo-delta4-steroid + AH2
